Pathway: L-histidine biosynthesis
Organism: Escherichia coli O6:H1 (strain CFT073 / ATCC 700928 / UPEC)

Class: Amino-acid biosynthesis

Sub-pathway: L-histidine from 5-phospho-alpha-D-ribose 1-diphosphate
Step 1 of 9: ATP phosphoribosyltransferase, gene hisG (c2546), UniProt P60758, EC 2.4.2.17
  1-(5-phospho-beta-D-ribosyl)-ATP + diphosphate = 5-phospho-alpha-D-ribose 1-diphosphate + ATP [RHEA:18473]
  Cofactors: Mg(2+)
  Regulation: Feedback inhibited by histidine.
  Location: Cytoplasm
Step 2 of 9: Histidine biosynthesis bifunctional protein HisIE, gene hisI (c2553), UniProt Q8FG47, EC 3.5.4.19, 3.6.1.31
  1-(5-phospho-beta-D-ribosyl)-ATP + H2O = 1-(5-phospho-beta-D-ribosyl)-5'-AMP + diphosphate + H(+) [RHEA:22828]
  1-(5-phospho-beta-D-ribosyl)-5'-AMP + H2O = 1-(5-phospho-beta-D-ribosyl)-5-[(5-phospho-beta-D-ribosylamino)methylideneamino]imidazole-4-carboxamide [RHEA:20049]
  Location: Cytoplasm
  Evidence for the pathway: by sequence model
Step 3 of 9: Histidine biosynthesis bifunctional protein HisIE, gene hisI (c2553), UniProt Q8FG47, EC 3.5.4.19, 3.6.1.31
  1-(5-phospho-beta-D-ribosyl)-ATP + H2O = 1-(5-phospho-beta-D-ribosyl)-5'-AMP + diphosphate + H(+) [RHEA:22828]
  1-(5-phospho-beta-D-ribosyl)-5'-AMP + H2O = 1-(5-phospho-beta-D-ribosyl)-5-[(5-phospho-beta-D-ribosylamino)methylideneamino]imidazole-4-carboxamide [RHEA:20049]
  Location: Cytoplasm
  Evidence for the pathway: by sequence model
Step 4 of 9: 1-(5-phosphoribosyl)-5-[(5-phosphoribosylamino)methylideneamino] imidazole-4-carboxamide isomerase, gene hisA (c2551), UniProt Q8FG49, EC 5.3.1.16
  1-(5-phospho-beta-D-ribosyl)-5-[(5-phospho-beta-D-ribosylamino)methylideneamino]imidazole-4-carboxamide = 5-[(5-phospho-1-deoxy-D-ribulos-1-ylimino)methylamino]-1-(5-phospho-beta-D-ribosyl)imidazole-4-carboxamide [RHEA:15469]
  Location: Cytoplasm
  Evidence for the pathway: by sequence model
Step 5 of 9: Imidazole glycerol phosphate synthase subunit HisF, gene hisF (c2552), UniProt Q8FG48, EC 4.3.2.10
  5-[(5-phospho-1-deoxy-D-ribulos-1-ylimino)methylamino]-1-(5-phospho-beta-D-ribosyl)imidazole-4-carboxamide + L-glutamine = D-erythro-1-(imidazol-4-yl)glycerol 3-phosphate + 5-amino-1-(5-phospho-beta-D-ribosyl)imidazole-4-carboxamide + L-glutamate + H(+) [RHEA:24793]
  Location: Cytoplasm
  Function: IGPS catalyzes the conversion of PRFAR and glutamine to IGP, AICAR and glutamate. The HisF subunit catalyzes the cyclization activity that produces IGP and AICAR from PRFAR using the ammonia provided by the HisH subunit.
  Evidence for the pathway: by sequence model
Step 5 of 9: Imidazole glycerol phosphate synthase subunit HisH, gene hisH (c2550), UniProt P60596, EC 4.3.2.10, 3.5.1.2
  5-[(5-phospho-1-deoxy-D-ribulos-1-ylimino)methylamino]-1-(5-phospho-beta-D-ribosyl)imidazole-4-carboxamide + L-glutamine = D-erythro-1-(imidazol-4-yl)glycerol 3-phosphate + 5-amino-1-(5-phospho-beta-D-ribosyl)imidazole-4-carboxamide + L-glutamate + H(+) [RHEA:24793]
  L-glutamine + H2O = L-glutamate + NH4(+) [RHEA:15889]
  Location: Cytoplasm
  Function: IGPS catalyzes the conversion of PRFAR and glutamine to IGP, AICAR and glutamate. The HisH subunit catalyzes the hydrolysis of glutamine to glutamate and ammonia as part of the synthesis of IGP and AICAR. The resulting ammonia molecule is channeled to the active site of HisF (By similarity).
Step 6 of 9: Histidine biosynthesis bifunctional protein HisB, gene hisB (c2549), UniProt Q8FG50, EC 3.1.3.15, 4.2.1.19
  D-erythro-1-(imidazol-4-yl)glycerol 3-phosphate = 3-(imidazol-4-yl)-2-oxopropyl phosphate + H2O [RHEA:11040]
  L-histidinol phosphate + H2O = L-histidinol + phosphate [RHEA:14465]
  Cofactors: Mg(2+), Zn(2+)
  Location: Cytoplasm
  Evidence for the pathway: by sequence model
Step 7 of 9: Histidinol-phosphate aminotransferase, gene hisC (c2548), UniProt Q8FG51, EC 2.6.1.9
  L-histidinol phosphate + 2-oxoglutarate = 3-(imidazol-4-yl)-2-oxopropyl phosphate + L-glutamate [RHEA:23744]
  Cofactors: pyridoxal 5'-phosphate
  Evidence for the pathway: by sequence model
Step 8 of 9: Histidine biosynthesis bifunctional protein HisB, gene hisB (c2549), UniProt Q8FG50, EC 3.1.3.15, 4.2.1.19
  D-erythro-1-(imidazol-4-yl)glycerol 3-phosphate = 3-(imidazol-4-yl)-2-oxopropyl phosphate + H2O [RHEA:11040]
  L-histidinol phosphate + H2O = L-histidinol + phosphate [RHEA:14465]
  Cofactors: Mg(2+), Zn(2+)
  Location: Cytoplasm
  Evidence for the pathway: by sequence model
Step 9 of 9: Histidinol dehydrogenase, gene hisD (c2547), UniProt Q8FG52, EC 1.1.1.23
  L-histidinol + 2 NAD(+) + H2O = L-histidine + 2 NADH + 3 H(+) [RHEA:20641]
  Cofactors: Zn(2+)
  Evidence for the pathway: by sequence model
